# Antiarrhythmics
KEGG drug group DG01653

Class:
Cardiovascular agent

Members:
Class I antiarrhythmic agent
DG01649  Class Ia antiarrhythmic agent
DG00192  Quinidine
D08458  Quinidine (BAN)
D00642  Quinidine gluconate (USP)  <US>
D00643  Quinidine polygalacturonate
D02272  Quinidine sulfate (USP); Quinidine sulfate hydrate (JP19)  <JP/US>
D08459  Quinidine phenylethylbarbiturate
DG00193  Procainamide
D08421  Procainamide (INN)
D00477  Procainamide hydrochloride (JP19/USP)  <JP/US>
DG00194  Disopyramide
D00303  Disopyramide (JP19/USAN/INN)  <JP>
D00637  Disopyramide phosphate (JAN/USP)  <JP/US>
DG00195  Sparteine
D01041  Sparteine (INN)
D02239  Sparteine sulfate (JAN/USAN)
D00199  Ajmaline (JP19)
D04774  Lorajmine hydrochloride (USAN)
DG01791  Hydroquinidine
D08048  Hydroquinidine (DCF)
D08049  Hydroquinidine hydrochloride
DG00209  Cibenzoline
D03492  Cifenline (USAN); Cibenzoline (INN)
D01455  Cifenline succinate (USAN); Cibenzoline succinate (JP19)  <JP>
DG01381  Pirmenol
D08394  Pirmenol (INN)
D01785  Pirmenol hydrochloride hydrate (JAN)  <JP>
D06517  Pirmenol hydrochloride (USAN)
DG01651  Class Ib antiarrhythmic agent
DG00196  Lidocaine
D00358  Lidocaine (JP19/USP/INN)  <JP/US>
D02086  Lidocaine hydrochloride (JAN/USP)  <JP/US>
D08127  Lidocaine hydrochloride monohydrate  <JP/US>
DG00197  Mexiletine
D08215  Mexiletine (INN)
D00639  Mexiletine hydrochloride (JP19/USP)  <JP/US>
DG00198  Tocainide
D06172  Tocainide (USAN/INN)
D02088  Tocainide hydrochloride (USP)
DG00199  Aprindine
D02969  Aprindine (USAN/INN)
D01326  Aprindine hydrochloride (JP19/USAN)  <JP>
DG01650  Class Ic antiarrhythmic agent
DG00200  Propafenone
D08435  Propafenone (INN)
D00640  Propafenone hydrochloride (JP19/USP)  <JP/US>
DG00201  Flecainide
D07962  Flecainide (INN)
D00638  Flecainide acetate (JP19/USP)  <JP/US>
DG00202  Lorcainide
D08020  Lorcainide (INN)
D04778  Lorcainide hydrochloride (USAN)
DG00203  Encainide
D07894  Encainide (INN)
D03991  Encainide hydrochloride (USAN)
D10503  Ethacizine
DG01257  Pilsicainide
D08377  Pilsicainide (INN)
D01554  Pilsicainide hydrochloride hydrate (JP19)  <JP>
Class III antiarrhythmic agent
DG00204  Amiodarone
D02910  Amiodarone (USAN/INN)
D00636  Amiodarone hydrochloride (JP19/USP)  <JP/US>
D00645  Bretylium tosylate (USP); Bretylium tosilate (INN)
D07428  Bunaftine (INN)
D00647  Dofetilide (JAN/USP/INN)  <US>
DG00205  Ibutilide
D08060  Ibutilide (INN)
D00648  Ibutilide fumarate (USP)  <US>
DG00206  Tedisamil
D06652  Tedisamil (USAN)
D06653  Tedisamil sesquifumarate (USAN)
DG00207  Dronedarone
D02537  Dronedarone (INN)
D03914  Dronedarone hydrochloride (USP)  <US>
D06665  Vernakalant hydrochloride (USAN)
DG00307  Sotalol
D08525  Sotalol (INN)
D01026  Sotalol hydrochloride (JAN/USP)  <JP/US>
D01856  Nifekalant hydrochloride (JAN)  <JP>
D02746  Acecainide hydrochloride (USAN)
D03037  Azimilide dihydrochloride (USAN)
D04955  Sematilide hydrochloride (USAN)
Class II antiarrhythmic agent
DG00303  Alprenolol
D07156  Alprenolol (INN)
D01182  Alprenolol hydrochloride (JP19/USAN)
DG00304  Oxprenolol
D08318  Oxprenolol (INN)
D01806  Oxprenolol hydrochloride (JP19/USP)
D00513  Pindolol (JP19/USP/INN)  <US>
DG00305  Propranolol
D08443  Propranolol (INN)
D00483  Propranolol hydrochloride (JP19/USP)  <JP/US>
D00432  Nadolol (JP19/USP/INN)  <JP/US>
DG00308  Carteolol
D07624  Carteolol (INN)
D00599  Carteolol hydrochloride (JP19/USP)  <JP/US>
DG00309  Tertatolol
D07182  Tertatolol (INN)
D08572  Tertatolol hydrochloride
DG00312  Penbutolol
D08074  Penbutolol (INN)
D00602  Penbutolol sulfate (JP19/USP)
D07183  Cloranolol (INN)
D05587  Practolol (USAN)
DG00313  Metoprolol
D02358  Metoprolol (USAN/INN)
D00601  Metoprolol tartrate (JP19/USP)  <JP/US>
D00635  Metoprolol succinate (USP)  <US>
D05011  Metoprolol fumarate (USP)
D00235  Atenolol (JP19/USP/INN)  <JP/US>
DG00314  Acebutolol
D02338  Acebutolol (USAN/INN)
D00597  Acebutolol hydrochloride (JP19/USP)  <US>
DG00316  Bisoprolol
D02342  Bisoprolol (JAN/USAN/INN)  <JP>
D00634  Bisoprolol fumarate (JP19/USP)  <JP/US>
DG00318  Esmolol
D07916  Esmolol (INN)
D00644  Esmolol hydrochloride (JAN/USP)  <JP/US>
D06646  Epanolol (USAN/INN)
D07184  Talinolol (INN)
DG03235  Landiolol
D12410  Landiolol (USAN/INN)
D01847  Landiolol hydrochloride (JAN/USAN)  <JP/US>
D01504  Bufetolol hydrochloride (JP19)
DG01303  Arotinolol
D07465  Arotinolol (INN)
D01830  Arotinolol hydrochloride (JP19)  <JP>
DG01323  Indenolol
D08078  Indenolol (INN)
D01958  Indenolol hydrochloride (JP19)
D01492  Bucumolol hydrochloride (JP19)
D02389  Primidolol (USAN/INN)
D03729  Dexpropranolol hydrochloride (USAN)
D03759  Diacetolol hydrochloride (USAN)
D04190  Flestolol sulfate (USAN)
D06162  Tiprenolol hydrochloride (USAN)
D06176  Tolamolol (USAN/INN)
Phenylalkylamine derivative
DG00329  Verapamil
D02356  Verapamil (USAN/INN)
D00619  Verapamil hydrochloride (JP19/USP)  <JP/US>
DG00330  Gallopamil
D08009  Gallopamil (INN)
D01969  Gallopamil hydrochloride (JAN)
DG00332  Fendiline
D07185  Fendiline (INN)
D07943  Fendiline hydrochloride
DG00333  Bepridil
D07520  Bepridil (INN)
D00631  Bepridil hydrochloride (USAN); Bepridil hydrochloride hydrate (JAN)  <JP>
D06129  Tiapamil hydrochloride (USAN)
D00298  Digoxin (JP19/USP)  <JP/US>
D01240  Deslanoside (JP19/USP/INN)  <JP>
Metildigoxin
D09847  Metildigoxin (INN); Medigoxin (BAN)
D02587  Metildigoxin (JP19)  <JP>
Moracizine
D05077  Moricizine (USAN); Moracizine (INN)
D02087  Moricizine hydrochloride (USP)
Diltiazem
D07845  Diltiazem (INN)
D00616  Diltiazem hydrochloride (JP19/USP)  <JP/US>
D03830  Diltiazem malate (USAN)
D03732  Dexsotalol hydrochloride (USAN)
